CTP biosynthesis via de novo pathway in Pasteurella multocida (strain Pm70)

Class: Pyrimidine metabolism

Sub-pathway: UDP from UMP (UMPK route)
Step 1 of 1: Uridylate kinase, gene pyrH (PM1986), UniProt Q9CJL5, EC 2.7.4.22
  UMP + ATP = UDP + ADP [RHEA:24400]
  Regulation: Allosterically activated by GTP. Inhibited by UTP.
  Location: Cytoplasm
  Function: Catalyzes the reversible phosphorylation of UMP to UDP.
  Evidence for the pathway: by sequence model

Sub-pathway: CTP from UDP
Step 2 of 2: CTP synthase, gene pyrG (PM1872), UniProt Q9CJW9, EC 6.3.4.2
  UTP + L-glutamine + ATP + H2O = CTP + L-glutamate + ADP + phosphate + 2 H(+) [RHEA:26426]
  L-glutamine + H2O = L-glutamate + NH4(+) [RHEA:15889]
  UTP + NH4(+) + ATP = CTP + ADP + phosphate + 2 H(+) [RHEA:16597]
  Regulation: Allosterically activated by GTP, when glutamine is the substrate; GTP has no effect on the reaction when ammonia is the substrate. The allosteric effector GTP functions by stabilizing the protein conformation that binds the tetrahedral intermediate(s) formed during glutamine hydrolysis. Inhibited by the product CTP, via allosteric rather than competitive inhibition.
  Function: Catalyzes the ATP-dependent amination of UTP to CTP with either L-glutamine or ammonia as the source of nitrogen. Regulates intracellular CTP levels through interactions with the four ribonucleotide triphosphates.
  Evidence for the pathway: by sequence model
